Mapping of the top targets in the PI3K-AKT signaling pathway
Utilizing a Combination of Network Pharmacology and Experimental Validation to Unravel the Mechanism by Which Kuanxiongzhuyu Decoction Ameliorates Myocardial Infarction Damage. Yihao Wu, et al. Medicina (Kaunas). 2023 Oct;59(10):1740. PMC10608708, F7

Mapping of the top targets in the PI3K-AKT signaling pathway. Red markers indicate predicted targets. The red box indicates that hub targets are enriched in the AKT/Bcl-2/Bax-associated apoptosis pathway.

Automatic matches of the figure's words to Homo sapiens gene names (unchecked): RHEB, TSC2, GRB2, MTOR, BCR, SYK, CD19, PTEN, EIF4E, EIF4B, MYC, RBL2, BAD, RXRA
